GCNT3, glucosaminyl (N-acetyl) transferase 3, mucin type (Macaca mulatta)

Lipid-related gene in the LIPID MAPS Proteome Database (LMP014135). Gene ID 702754. UniProt F7HH43.

Alternate names: beta-1,3-galactosyl-O-glycosyl-glycoprotein beta-1,6-N-acetylglucosaminyltransferase 3;
Map Location: chromosome:7
KEGG pathways: Metabolic pathways; Mucin type O-Glycan biosynthesis; O-glycan biosynthesis, mucin type core
GO function: acetylgalactosaminyl-O-glycosyl-glycoprotein beta-1,6-N-acetylglucosaminyltransferase activity (IEA)
GO process: immunoglobulin production in mucosal tissue (IEA); intestinal absorption (IEA); kidney morphogenesis (IEA); tissue morphogenesis (IEA)
GO component: extracellular vesicular exosome (IEA); membrane (IEA)
Domains: Glycosyl transferase, family 14